EC 5.1.3.11: cellobiose epimerase (BRENDA) (part 5 of 5)

Cloning:
- a random mutant library is prepared via error-prone PCR, identification of mutant R5M/I52V/A12S/K328I/F231L with emhanced enzyme activity and improved performance, recombinant expression of wild-type enzyme and mutants in Escherichia coli strain BL21(DE3); Caldicellulosiruptor saccharolyticus [Shen 2016]
- DNA and amino acid sequence determination and analysis, recombinant expression in Escherichia coli; Flavobacterium johnsoniae, Pedobacter heparinus, Cellulosilyticum lentocellum, Dysgonomonas gadei [Krewinkel 2014, Krewinkel 2015]
- expressed in Escherichia coli; Ruminococcus albus [Ito 2007]
- expressed in Escherichia coli ER2566 cells; Caldicellulosiruptor saccharolyticus [Park 2011]
- expression in Escherichia coli; [Eubacterium] cellulosolvens, Bacteroides fragilis [Taguchi 2008, Senoura 2009]
- expression in Escherichia coli BL21 (DE3); Caldicellulosiruptor saccharolyticus [Wang 2015, Shen 2015]
- expression in Escherichia coli ER2566; Spirochaeta thermophila [Park 2013]
- expression in Escherichia coli XL-1; Caldicellulosiruptor saccharolyticus, Dictyoglomus turgidum [Kuschel 2016]
- expression of His-tagged enzyme in Escherichia coli; Dictyoglomus turgidum [Kim 2012b]
- expression of wild-type and mutant enzymes in Escherichia coli strain BL21(DE3); Ruminococcus albus [Fujiwara 2013]
- gene B15CE, sequence comparisons and phylogenetic analysis, recombinant expression of codon-optimized His-tagged enzyme in Escherichia coli strain BL21(DE3), subcloning in Escherichia coli strain XL-1 Blue, the recombinant strain produces lactulose; Butyrivibrio sp. AE2015 [Kuschel 2017]
- gene bfce, sequence comparisons and phylogenetic analysis, recombinant expression of codon-optimized His-tagged enzyme in Escherichia coli strain BL21(DE3), subcloning in Escherichia coli strain XL-1 Blue, the recombinant strain produces lactulose; Bacteroides fragilis [Kuschel 2017]
- gene BN699_02313, sequence comparisons and phylogenetic analysis, recombinant expression of codon-optimized His-tagged enzyme in Escherichia coli strain BL21(DE3), subcloning in Escherichia coli strain XL-1 Blue, the recombinant strain produces lactulose; Firmicutes bacterium [Kuschel 2017]
- gene ce, sequence comparisons and phylogenetic analysis, recombinant expression of codon-optimized His-tagged enzyme in Escherichia coli strain BL21(DE3), subcloning in Escherichia coli strain XL-1 Blue, the recombinant strain produces lactulose; Rhodothermus marinus [Kuschel 2017]
- gene ce-ne1, sequence comparisons and phylogenetic analysis, recombinant expression of codon-optimized His-tagged enzyme in Escherichia coli strain BL21(DE3), subcloning in Escherichia coli strain XL-1 Blue, the recombinant strain produces lactulose; Ruminococcus albus [Kuschel 2017]
- gene COB47_2182, sequence comparisons and phylogenetic tree, recombinant expression of His6-tagged enzyme in Escherichia coli strain BL21(DE3); Caldicellulosiruptor obsidiansis [Chen 2017]
- gene Csac_0294, recombinant expression in Bacillus subtilis strain WB800, subcloning in Escherichia coli strain DH5alpha; Caldicellulosiruptor saccharolyticus [Wu 2017]
- gene Csac_0294, recombinant expressison of His-tagged wild-type and mutant enzymes in Escherichia coli strain BL21(DE3); Caldicellulosiruptor saccharolyticus [Park 2017]
- gene Dfer_1975, sequence comparisons and phylogenetic analysis, recombinant expression of codon-optimized His-tagged enzyme in Escherichia coli strain BL21(DE3), subcloning in Escherichia coli strain XL-1 Blue, the recombinant strain produces lactulose; Dyadobacter fermentans [Kuschel 2017]
- gene epiA, recombinant expression in Escherichia coli; Cellvibrio vulgaris [Saburi 2015]
- gene md1, DNA and amino acid sequence determination and analysis, sequence comparisons and phylogenetic analysis and tree, recombinant expression in Escherichia coli; uncultured bacterium [Wasaki 2015]
- gene md2, DNA and amino acid sequence determination and analysis, sequence comparisons and phylogenetic analysis and tree, recombinant expression in Escherichia coli; uncultured bacterium [Wasaki 2015]
- gene Rmar_2439, sequence comparisons and phylogenetic analysis, recombinant expression of codon-optimized His-tagged enzyme in Escherichia coli strain BL21(DE3), subcloning in Escherichia coli strain XL-1 Blue, the recombinant strain produces lactulose; Rhodothermus marinus [Kuschel 2017]
- gene RmCE, DNA and amino acid sequence determination and analysis, recombinant expression in Escherichia coli; Rhodothermus marinus [Ojima 2011]
- gene RmCE, recombinant expression in Escherichia coli; Rhodothermus marinus [Sato 2012]
- gene Tsac_2329, phylogenetic tree, recombinant expression of His-tagged enzyme in Escherichia coli strain BL21(DE3); Thermoanaerobacterium saccharolyticum [Chen 2015]
- overexpression in Escherichia coli; Ruminococcus albus [Ito 2008]
- recombinant expression in Escherichia coli; Rhodothermus marinus, Caldicellulosiruptor saccharolyticus [Fujiwara 2014, Park 2016]
- recombinant expression of C-terminally His-tagged enzyme in Escherichia coli strain BL21(DE3); Caldicellulosiruptor saccharolyticus, Dictyoglomus turgidum [Kuschel 2016]
- recombinant expression of His-tagged enzyme in Escherichia coli strain BL21(DE3); Caldicellulosiruptor saccharolyticus [Kim 2012a]
- recombinant expression of His-tagged wild-type and mutant enzymes in Escherichia coli strain BL21(DE3); Caldicellulosiruptor saccharolyticus [Shen 2015]
- recombinant wild type and mutants are expressed in BL21(DE3) Escherichia coli cells; Ruminococcus albus [Ito 2009]
- sequence comparisons and phylogenetic tree, recombinant expression; Ruminococcus albus, [Eubacterium] cellulosolvens, Bacteroides fragilis, Caldicellulosiruptor saccharolyticus, Rhodothermus marinus, Dyadobacter fermentans, Dictyoglomus turgidum, Flavobacterium johnsoniae, Herpetosiphon aurantiacus, Pedobacter heparinus, Saccharophagus degradans, Spirosoma linguale, Spirochaeta thermophila, Teredinibacter turnerae, Cellvibrio vulgaris [Saburi 2016]
- wild-type and mutant enzymes without His-tag are produced in Escherichia coli BL21 (DE3); Caldicellulosiruptor saccharolyticus [Shen 2016]

Purification:
- by anion exchange chromatography, enzyme is further purified on a hydroxyapatite column; Bacteroides fragilis [Senoura 2009]
- His-Trap HP column chromatography, gel filtration; Caldicellulosiruptor saccharolyticus [Park 2011]
- protein is purified by loading the extract directly onto coupled columns (15 x 150 mm each) of CM Sepharose Fast Flow and DEAE Sepharose CL-6B; Ruminococcus albus [Ito 2007]
- purification of wild-type and mutant proteins by successive chromatography on columns of Q-Sepharose FF and hydroxyapatite; Ruminococcus albus [Ito 2009]
- recombinant enzyme; Ruminococcus albus, [Eubacterium] cellulosolvens [Ito 2008, Taguchi 2008]
- recombinant enzyme EpiA from Escherichia coli; Cellvibrio vulgaris [Saburi 2015]
- recombinant enzyme from Escherichia coli; Rhodothermus marinus, uncultured bacterium, Flavobacterium johnsoniae, Pedobacter heparinus, Cellulosilyticum lentocellum, Dysgonomonas gadei, Caldicellulosiruptor saccharolyticus [Sato 2012, Wasaki 2015, Krewinkel 2014, Krewinkel 2015, Park 2016]
- recombinant enzyme from Escherichia coli by ammonium sulfate fractionation, ultrafiltration, and gel filtration; Rhodothermus marinus [Ojima 2011]
- recombinant enzyme from Escherichia coli by heat treatment, anion exchange chromatography, and dialysis; Rhodothermus marinus [Fujiwara 2014]
- recombinant His-tagged enzyme 10fold from Escherichia coli by heat treatment and metal affinity chromatography; Dictyoglomus turgidum [Kim 2012b]
- recombinant His-tagged enzyme 10fold from Escherichia coli strain BL21(DE3) by nickel affinity chromatography; Caldicellulosiruptor saccharolyticus [Kim 2012a]
- recombinant His-tagged enzyme 151fold from Escherichia coli strain BL21(DE3) by nickel affinity chromatography, tag cleavage by HRV 3C protease, desalting gel filtration, and another step of nickel affinity chromatography; Dictyoglomus turgidum [Kuschel 2016]
- recombinant His-tagged enzyme 6.5fold from Escherichia coli strain BL21(DE3) by nickel affinity chromatography, tag cleavage by HRV 3C protease, desalting gel filtration, and another step of nickel affinity chromatography; Caldicellulosiruptor saccharolyticus [Kuschel 2016]
- recombinant His-tagged enzyme from Escherichia coli strain BL21(DE3) by nickel affinity chromatography; Thermoanaerobacterium saccharolyticum [Chen 2015]
- recombinant His-tagged enzyme from Escherichia coli strain BL21(DE3) by nickel affinity chromatography and desalting gel filtration; Ruminococcus albus, Bacteroides fragilis, Rhodothermus marinus, Dyadobacter fermentans, Firmicutes bacterium, Butyrivibrio sp. AE2015 [Kuschel 2017]
- recombinant His-tagged wild-type and mutant enzymes from Escherichia coli strain BL21(DE3) by nickel affinity chromatography and dialysis; Caldicellulosiruptor saccharolyticus [Park 2017]
- recombinant His-tagged wild-type and mutant enzymes from Escherichia coli strain BL21(DE3) by nickel affinity chromatography and gel filtration; Caldicellulosiruptor saccharolyticus [Shen 2015]
- recombinant His6-tagged enzyme from Escherichia coli strain BL21(DE3) by nickel affinity chromatography and dialysis, to homogeneity; Caldicellulosiruptor obsidiansis [Chen 2017]
- to homogeneity; Ruminococcus albus [Saburi 2016]

Application:
- food industry (the enzyme is of interest for the dairy industry due to their ability to convert lactose into epilactose and lactulose, rare disaccharides with prebiotic properties); Caldicellulosiruptor saccharolyticus, Dictyoglomus turgidum [Kuschel 2016]
- food industry (the enzyme may introduce an added value for particular dairy products by in situ production of the prebiotic sugar epilactose); Flavobacterium johnsoniae, Pedobacter heparinus [Krewinkel 2014]
- food industry the enzyme can be used for production of the probiotic lactulose; Caldicellulosiruptor saccharolyticus [Park 2016]
- nutrition (cellobiose 2-epimerase is an attractive enzyme to produce epilactose (4-O-beta-Dgalactosyl-D-mannose) from lactose. Epilactose is a non-digestible oligosaccharide, and enhances proliferation of bifidobacilli and lactobacilli in the human gut); Ruminococcus albus [Fujiwara 2013]
- nutrition (cellobiose 2-epimerases can be used for the production of epilactose from milk ultrafiltrate containing lactose); Cellulosilyticum lentocellum, Dysgonomonas gadei [Krewinkel 2015]
- nutrition (the enzyme may introduce an added value for particular dairy products by in situ production of the prebiotic sugar epilactose); Flavobacterium johnsoniae, Pedobacter heparinus [Krewinkel 2014]
- pharmacology (synthesis of lactulose, which is used as a pharmaceutical against various illnesses, such as chronic constipation); Caldicellulosiruptor saccharolyticus, Dictyoglomus turgidum [Kuschel 2016]
- synthesis (application of the enzyme for production of functional oligosaccharides, overview); Ruminococcus albus, [Eubacterium] cellulosolvens, Bacteroides fragilis, Caldicellulosiruptor saccharolyticus, Rhodothermus marinus, Dyadobacter fermentans, Dictyoglomus turgidum, Flavobacterium johnsoniae, Herpetosiphon aurantiacus, Pedobacter heparinus, Saccharophagus degradans, Spirosoma linguale, Spirochaeta thermophila, Teredinibacter turnerae, Cellvibrio vulgaris [Saburi 2016]
- synthesis (cellobiose 2-epimerase from Caldicellulosiruptor saccharolyticus is used in the presence of borate to increase the production of lactulose from lactose, method optimization, incubation at pH 7.5 and 80°C for 3 h, with a conversion yield of 88% and a productivity of 205 g/l/h, overview); Caldicellulosiruptor saccharolyticus [Kim 2013]
- synthesis (industrial application of Caldicellulosiruptor saccharolyticus cellobiose 2-epimerase (CsCE) for lactulose synthesis is limited by low enzyme activity and formation of epilactose as by-product, the mutant G4-C5, i.e. R5M/I52V/A12S/K328I/F231L, shows improved enzyme activity without compromised thermostability. The yield of lactulose catalyzed by mutant G4-C5 increases to approximately 76% with no obvious epilactose detected, indicating that mutant G4-C5 is more suitable for lactulose production than the wild-type enzyme. The mutant does not produc epilactose as side-product from lactose, in contrast to the wild-type enzyme. Although epilactose is also a bifidus factor, formation of epilactose can complicate lactulose purification); Caldicellulosiruptor saccharolyticus [Shen 2016]
- synthesis (industrial application of Caldicellulosiruptor saccharolyticus cellobiose 2-epimerase for lactulose synthesis is limited by low enzyme activity and formation of epilactose as by-product. The yield of lactulose catalyzed by mutant R5M/A12S/I52V/F231L/K328I increases to approximately 76% with no epilactose detected, indicating that the mutant is more suitable for lactulose production than the wild-type enzyme); Caldicellulosiruptor saccharolyticus [Shen 2016]
- synthesis (most efficient enzyme for the enzymatic synthesis of lactulose. Ethanol-permeabilised Escherichia coli cells containing the enzyme are used as biocatalysts for lactulose production. The reaction conditions for maximum lactulose production are optimised to be 600 g/l lactose, pH 7.5, 80°C and 12.5 U/ml of whole-cell biocatalyst. After incubated at Na2HPO4-NaH2PO4 buffer for 2 h, approximately 390.59 g/l lactulose is obtained with a conversion yield of 65.1%. The lowest production and conversion yield of epilactose are also found in Na2HPO4-NaH2PO4 buffer with a final concentration of 11.7 g/l and a conversion yield less than 2%. The results represent a promising technology to attain high production and conversion yield of lactulose with a high purity on industrial scale); Caldicellulosiruptor saccharolyticus [Wang 2015]
- synthesis (synthesis of lactulose, a non-digestible disaccharide widely used in food and pharmaceutical industries. Thermostability enhancement of cellobiose 2-epimerase from Caldicellulosiruptor saccharolyticus by site-directed mutagenesis. Compared to the wild-type enzyme the mutant enzyme E161D/N365P shows approximately 4fold increase in the t1/2 value at 80°C and a 1.3fold increase in catalytic efficiency for lactulose production); Caldicellulosiruptor saccharolyticus [Shen 2015]
- synthesis (the enzyme from Caldicellulosiruptor saccharolyticus is applied for epilactose and lactulose production in milk at lower temperatures); Caldicellulosiruptor saccharolyticus [Kuschel 2016]
- synthesis (the enzyme mutant Y114E can be used for production of lactulose for the nutritional industry. Using Y114E, isomerization of lactose to lactulose is optimnized, resulting in 86.9 g/l of lactulose and 4.6 g/l of epilactose for 2 h from 200 g/l of lactose); Caldicellulosiruptor saccharolyticus [Park 2017]
- synthesis (the recombinant enzyme shows both epimerisation and isomerisation activities against lactose, making it an alternative promising biocatalyst candidate for lactulose production); Caldicellulosiruptor obsidiansis [Chen 2017]
- synthesis the enzyme can be used for production of the probiotic lactulose; Caldicellulosiruptor saccharolyticus [Park 2016]

Names used:
- B15CE; Butyrivibrio sp. AE2015 [Kuschel 2017]
- BfCE; Bacteroides fragilis [Saburi 2016, Kuschel 2017]
- BN699_02313; Firmicutes bacterium [Kuschel 2017]
- Caob-CE; Caldicellulosiruptor obsidiansis [Chen 2017]
- CE-NE1; Ruminococcus albus [Ito 2007, Saburi 2016, Kuschel 2017]
- ce13; [Eubacterium] cellulosolvens [Saburi 2016]
- cellobiose 2-epimerase; Ruminococcus albus, Bacteroides fragilis, Caldicellulosiruptor saccharolyticus, Rhodothermus marinus, Dictyoglomus turgidum, uncultured bacterium, Cellvibrio vulgaris, [Eubacterium] cellulosolvens, Dyadobacter fermentans, Flavobacterium johnsoniae, Herpetosiphon aurantiacus, Pedobacter heparinus, Saccharophagus degradans, Spirosoma linguale, Spirochaeta thermophila, Teredinibacter turnerae, Firmicutes bacterium, Butyrivibrio sp. AE2015, Cellulosilyticum lentocellum, Dysgonomonas gadei, Caldicellulosiruptor obsidiansis [Ito 2007, Senoura 2009, Ito 2009, Park 2011, Kim 2012a, Kim 2013, Ojima 2011, Sato 2012, Kim 2012b, Fujiwara 2013, Fujiwara 2014, Wasaki 2015, Wu 2017, Saburi 2015, Saburi 2016, Shen 2016, Wang 2015, Kuschel 2017, Krewinkel 2014, Krewinkel 2015, Shen 2015, Kuschel 2016, Chen 2017, Park 2017, Park 2016]
- CS-HRCE; Caldicellulosiruptor saccharolyticus [Park 2016]
- Csac_0294; Caldicellulosiruptor saccharolyticus [Saburi 2016, Wang 2015]
- CsCE; Caldicellulosiruptor saccharolyticus [Wu 2017, Saburi 2016, Shen 2016, Wang 2015, Shen 2015, Kuschel 2016]
- CvCE; Cellvibrio vulgaris [Saburi 2015, Saburi 2016]
- DfCE; Dyadobacter fermentans [Saburi 2016, Kuschel 2017]
- Dfer_1975; Dyadobacter fermentans [Saburi 2016, Kuschel 2017]
- DsCE; Dictyoglomus turgidum [Kuschel 2016]
- DtCE; Dictyoglomus turgidum [Saburi 2016, Kuschel 2016]
- Dtur_0652; Dictyoglomus turgidum [Saburi 2016]
- EcCE; [Eubacterium] cellulosolvens [Saburi 2016]
- EpiA; Cellvibrio vulgaris [Saburi 2015]
- epilactose-producing cellobiose 2-epimerase; Thermoanaerobacterium saccharolyticum [Chen 2015]
- FbCE; Firmicutes bacterium [Kuschel 2017]
- FjCE; Flavobacterium johnsoniae [Saburi 2016]
- Fjoh_4956; Flavobacterium johnsoniae [Saburi 2016]
- HaCE; Herpetosiphon aurantiacus [Saburi 2016]
- Haur_0887; Herpetosiphon aurantiacus [Saburi 2016]
- mannobiose 2-epimerase; Spirochaeta thermophila [Park 2013]
- md1; uncultured bacterium [Wasaki 2015]
- md2; uncultured bacterium [Wasaki 2015]
- PhCE; Pedobacter heparinus [Saburi 2016]
- Phep_3983; Pedobacter heparinus [Saburi 2016]
- RACE; Ruminococcus albus, Bacteroides fragilis [Saburi 2016, Kuschel 2017]
- Rmar_2439; Rhodothermus marinus [Kuschel 2017]
- RmCE; Rhodothermus marinus [Saburi 2016, Kuschel 2017]
- SdCE; Saccharophagus degradans [Saburi 2016]
- Sde_0508; Saccharophagus degradans [Saburi 2016]
- SlCE; Spirosoma linguale [Saburi 2016]
- Slin_0271; Spirosoma linguale [Saburi 2016]
- Spith_0082; Spirochaeta thermophila [Saburi 2016]
- StCE; Spirochaeta thermophila [Saburi 2016]
- STHERM_c00950; Spirochaeta thermophila [Saburi 2016]
- TERTU_4095; Teredinibacter turnerae [Saburi 2016]
- Thsa-CE; Thermoanaerobacterium saccharolyticum [Chen 2015]
- TtCE; Teredinibacter turnerae [Saburi 2016]

References:
[Ito 2007] Ito, S.; Hamada, S.; Yamaguchi, K.; Umene, S.; Ito, H.; Matsui, H.; Ozawa, T.; Taguchi, H.; Watanabe, J.; Wasaki, J.; Ito, S. Cloning and sequencing of the cellobiose 2-epimerase gene from an obligatory anaerobe, Ruminococcus albus (2007), Biochem. Biophys. Res. Commun., 360, 640-645.
[Ito 2008] Ito, S.; Taguchi, H.; Hamada, S.; Kawauchi, S.; Ito, H.; Senoura, T.; Watanabe, J.; Nishimukai, M.; Ito, S.; Matsui, H. Enzymatic properties of cellobiose 2-epimerase from Ruminococcus albus and the synthesis of rare oligosaccharides by the enzyme (2008), Appl. Microbiol. Biotechnol., 79, 433-441.
[Taguchi 2008] Taguchi, H.; Senoura, T.; Hamada, S.; Matsui, H.; Kobayashi, Y.; Watanabe, J.; Wasaki, J.; Ito, S. Cloning and sequencing of the gene for cellobiose 2-epimerase from a ruminal strain of Eubacterium cellulosolvens (2008), FEMS Microbiol. Lett., 287, 34-40.
[Senoura 2009] Senoura, T.; Taguchi, H.; Ito, S.; Hamada, S.; Matsui, H.; Fukiya, S.; Yokota, A.; Watanabe, J.; Wasaki, J.; Ito, S. Identification of the cellobiose 2-epimerase gene in the genome of Bacteroides fragilis NCTC 9343 (2009), Biosci. Biotechnol. Biochem., 73, 400-406.
[Ito 2009] Ito, S.; Hamada, S.; Ito, H.; Matsui, H.; Ozawa, T.; Taguchi, H.; Ito, S. Site-directed mutagenesis of possible catalytic residues of cellobiose 2-epimerase from Ruminococcus albus (2009), Biotechnol. Lett., 31, 1065-1071.
[Park 2011] Park, C.S.; Kim, J.E.; Choi, J.G.; Oh, D.K. Characterization of a recombinant cellobiose 2-epimerase from Caldicellulosiruptor saccharolyticus and its application in the production of mannose from glucose (2011), Appl. Microbiol. Biotechnol., 92, 1187-1196.
[Kim 2012a] Kim, Y.S.; Oh, D.K. Lactulose production from lactose as a single substrate by a thermostable cellobiose 2-epimerase from Caldicellulosiruptor saccharolyticus (2012), Biores. Technol., 104, 668-672.
[Kim 2013] Kim, Y.S.; Kim, J.E.; Oh, D.K. Borate enhances the production of lactulose from lactose by cellobiose 2-epimerase from Caldicellulosiruptor saccharolyticus (2013), Biores. Technol., 128, 809-812.
[Ojima 2011] Ojima, T.; Saburi, W.; Sato, H.; Yamamoto, T.; Mori, H.; Matsui, H. Biochemical characterization of a thermophilic cellobiose 2-epimerase from a thermohalophilic bacterium, Rhodothermus marinus JCM9785 (2011), Biosci. Biotechnol. Biochem., 75, 2162-2168.
[Sato 2012] Sato, H.; Saburi, W.; Ojima, T.; Taguchi, H.; Mori, H.; Matsui, H. Immobilization of a thermostable cellobiose 2-epimerase from Rhodothermus marinus JCM9785 and continuous production of epilactose (2012), Biosci. Biotechnol. Biochem., 76, 1584-1587.
[Kim 2012b] Kim, J.E.; Kim, Y.S.; Kang, L.W.; Oh, D.K. Characterization of a recombinant cellobiose 2-epimerase from Dictyoglomus turgidum that epimerizes and isomerizes beta-1,4- and alpha-1,4-gluco-oligosaccharides (2012), Biotechnol. Lett., 34, 2061-2068.
[Fujiwara 2013] Fujiwara, T.; Saburi, W.; Inoue, S.; Mori, H.; Matsui, H.; Tanaka, I.; Yao, M. Crystal structure of Ruminococcus albus cellobiose 2-epimerase: structural insights into epimerization of unmodified sugar (2013), FEBS Lett., 587, 840-846.
[Fujiwara 2014] Fujiwara, T.; Saburi, W.; Matsui, H.; Mori, H.; Yao, M. Structural insights into the epimerization of beta-1,4-linked oligosaccharides catalyzed by cellobiose 2-epimerase, the sole enzyme epimerizing non-anomeric hydroxyl groups of unmodified sugars (2014), J. Biol. Chem., 289, 3405-3415.
[Wasaki 2015] Wasaki, J.; Taguchi, H.; Senoura, T.; Akasaka, H.; Watanabe, J.; Kawaguchi, K.; Komata, Y.; Hanashiro, K.; Ito, S. Identification and distribution of cellobiose 2-epimerase genes by a PCR-based metagenomic approach (2015), Appl. Microbiol. Biotechnol., 99, 4287-4295 .
[Wu 2017] Wu, L.; Xu, C.; Li, S.; Liang, J.; Xu, H.; Xu, Z. Efficient production of lactulose from whey powder by cellobiose 2-epimerase in an enzymatic membrane reactor (2017), Biores. Technol., 233, 305-312 .
[Saburi 2015] Saburi, W.; Tanaka, Y.; Muto, H.; Inoue, S.; Odaka, R.; Nishimoto, M.; Kitaoka, M.; Mori, H. Functional reassignment of Cellvibrio vulgaris EpiA to cellobiose 2-epimerase and an evaluation of the biochemical functions of the 4-O-beta-D-mannosyl-D-glucose phosphorylase-like protein, UnkA (2015), Biosci. Biotechnol. Biochem., 79, 969-977 .
[Saburi 2016] Saburi, W. Functions, structures, and applications of cellobiose 2-epimerase and glycoside hydrolase family 130 mannoside phosphorylases (2016), Biosci. Biotechnol. Biochem., 80, 1294-1305 .
[Park 2013] Park, C.; Kim, J.; Lee, S.; Kim, Y.; Kang, L.; Oh, D. Characterization of a recombinant mannobiose 2-epimerase from Spirochaeta thermophila that is suggested to be a cellobiose 2-epimerase (2013), Biotechnol. Lett., 35, 1873-1880 .
[Shen 2016] Shen, Q.; Zhang, Y.; Yang, R.; Pan, S.; Dong, J.; Fan, Y.; Han, L. Enhancement of isomerization activity and lactulose production of cellobiose 2-epimerase from Caldicellulosiruptor saccharolyticus (2016), Food Chem., 207, 60-67 .
[Wang 2015] Wang, M.; Yang, R.; Hua, X.; Shen, Q.; Zhang, W.; Zhao, W. Lactulose production from lactose by recombinant cellobiose 2-epimerase in permeabilised Escherichia coli cells (2015), Int. J. Food Sci. Technol., 50, 1625-1631 .
[Kuschel 2017] Kuschel, B.; Seitl, I.; Glueck, C.; Mu, W.; Jiang, B.; Stressler, T.; Fischer, L. Hidden reaction mesophilic cellobiose 2-epimerases produce lactulose (2017), J. Agric. Food Chem., 65, 2530-2539 .
[Krewinkel 2014] Krewinkel, M.; Gosch, M.; Rentschler, E.; Fischer, L. Epilactose production by 2 cellobiose 2-epimerases in natural milk (2014), J. Dairy Sci., 97, 155-161 .
[Krewinkel 2015] Krewinkel, M.; Kaiser, J.; Merz, M.; Rentschler, E.; Kuschel, B.; Hinrichs, J.; Fischer, L. Novel cellobiose 2-epimerases for the production of epilactose from milk ultrafiltrate containing lactose (2015), J. Dairy Sci., 98, 3665-3678 .
[Chen 2015] Chen, Q.; Zhang, W.; Zhang, T.; Jiang, B.; Mu, W. Characterization of an epilactose-producing cellobiose 2-epimerase from Thermoanaerobacterium saccharolyticum (2015), J. Mol. Catal. B, 116, 39-44 .
[Shen 2015] Shen, Q.; Zhang, Y.; Yang, R.; Hua, X.; Zhang, W.; Zhao, W. Thermostability enhancement of cellobiose 2-epimerase from Caldicellulosiruptor saccharolyticus by site-directed mutagenesis (2015), J. Mol. Catal. B, 120, 158-164 .
[Kuschel 2016] Kuschel, B.; Claaßen, W.; Mu, W.; Jiang, B.; Stressler, T.; Fischer, L. Reaction investigation of lactulose-producing cellobiose 2-epimerases under operational relevant conditions (2016), J. Mol. Catal. B, 133, S80-S87 .
[Chen 2017] Chen, Q.; Levin, R.; Zhang, W.; Zhang, T.; Jiang, B.; Stressler, T.; Fischer, L.; Mu, W. Characterisation of a novel cellobiose 2-epimerase from thermophilic Caldicellulosiruptor obsidiansis for lactulose production (2017), J. Sci. Food. Agric., 97, 3095-3105 .
[Park 2017] Park, A.R.; Kim, J.S.; Jang, S.W.; Park, Y.G.; Koo, B.S.; Lee, H.C. Rational modification of substrate binding site by structure-based engineering of a cellobiose 2-epimerase in Caldicellulosiruptor saccharolyticus (2017), Microb. Cell Fact., 16, 224 .
[Park 2016] Park, A.; Koo, B.; Kim, J.; Kim, E.; Lee, H. Lactulose production using immobilized cells including thermostable cellobiose 2-epimerase (2016), Microbiol. Biotechnol. Lett., 44, 504-511 .